Candidate Homo sapiens genes, from OCR of the figure and alias matching: JUND, JUN, RXRA, ABCB11, FOSL2, JUNB, NR1H4, NR0B2, RXRG, FOSB, FOSL1, RXRB, FOS, CYP7A1

Caption: The dual functions of guggulsterone in the regulation of BSEP and possible mechanism for its cholesterol-lowering effect. A, guggulsterone regulates BSEP expression through its dual functions: suppressing BSEP expression through its function as an FXR antagonist and transactivating BSEP through the AP-1 site. However, the trans-activation through the AP-1 element is dominant over the FXR-mediated antagonism. B, possible mechanism for guggulsterone-mediated hypolipidemic effect. CYP7A1 is the rate-limiting enzyme catalyzing the conversion of cholesterol into bile acids in the liver, whereas BSEP is responsible for canalicular secretion of bile acids, a rate-limiting step in the bile acid enterohepatic circulation. Both BSEP and CYP7A1 are coordinately regulated by the bile acid/FXR activation pathway through the positive feed-forward and negative feedback mechanism, respectively. Such coordinated regulation represents a protective mechanism to prevent hepatic injury by excessive accumulation of bile acids. However, this regulatory mechanism is not effective in removing excessive cholesterol from the body by either FXR agonist or antagonist. FXR agonist up-regulates BSEP expression but suppresses CYP7A1 transcription, which decrease the conversion of cholesterol into bile acids. On the other hand, FXR antagonist enhances CYP7A1 expression but suppresses BSEP expression, which results in accumulation of bile acids in hepatocytes and subsequently suppresses CYP7A1. The unique properties associated with guggulsterone as FXR antagonist as well as BSEP activator separated itself from the classes of sole FXR agonists or antagonists. Enhanced BSEP expression by guggulsterone without activating FXR pathway to suppress CYP7A1 is a possible mechanism by which guggulsterone exerts its hypolipidemic effect. As an activator by itself and synergistic inducer with bile acids, guggulsterone up-regulates BSEP expression and consequently increases secretion of bile acids, which in turn relieves the suppression of CYP7A1 expression by bile acids and favors cholesterol metabolism. On the other hand, as an FXR antagonist, guggulsterone presumably decreases SHP and consequently increases CYP7A1 expression, also favoring cholesterol metabolism. However, it should be emphasized that its FXR antagonistic effect is rather weak. Therefore, the enhanced expression of BSEP without activating FXR to suppress CYP7A1 by guggulsterone is the driving force to promote cholesterol metabolism by removing the trigger, bile acids, for the negative feedback suppression on CYP7A1. Solid arrows, activation or positive regulation; brakes, antagonism or negative regulation.
Paper: The Hypolipidemic Agent Guggulsterone Regulates the Expression of Human Bile Salt Export Pump: Dominance of Transactivation over Farsenoid X Receptor-Mediated Antagonism. Ruitang Deng, et al. J Pharmacol Exp Ther. ;320(3):1153-1162. PMC4114705, Fig. 9
Pathway figure: Dual functions of guggulsterone in the regulation of BSEP and possible mechanism for its cholesterol-lowering effect
